Type: chemical
Organism: Homo sapiens

Targets:
- [this chemical] down-regulates PIK3CG by chemical inhibition. Other

Regulator: AS-605240
Identifier: CID:5289247